# ArsR family transcriptional regulator, cell shape and motility regulator
KEGG ortholog K29059
Symbol: csmR
